The Thiol-responsive Selenium-containing Transmembrane Anion Transporter (TSTAT) Family (TC 2.B.36)
============================================================

Transporter Classification Database family. Class 2: Electrochemical Potential-driven Transporters; subclass 2.B: Nonribosomally synthesized porters.

The Thiol-responsive Selenium-containing Transmembrane Anion Transporter (TSTAT) Family An anion transporter with a selenoxide group was able to form nanoparticles in water, whose activity was fully turned off due to the aggregation effect (Lang et al. 2016). The formed nanoparticles have a uniform size and can be readily dispersed in water at high concentrations. Turn-on of the nanoparticles by reducing molecules may be a combined process, including the reduction of selenoxide to selenide, disassembly of the nanoparticles, and location of the transporter to the lipid membrane. Accordingly, a special acceleration phase can be observed in the turn-on kinetic curves. Since turn-on of the nanoparticles is quantitatively related to the amount of reductant, the nanoparticles can be activated in a step-by-step manner. Due to the sensibility of this system to thiols, they can be detected at low nanomolar concentrations. This ultra-sensitive thiol-responsive transmembrane anion transport system has biological applications (Lang et al. 2016).